VPS53: pathway-derived functional interactions
Reactome functional interaction network. Organism: Homo sapiens.

VPS53 is acted on by [activation] RAB43.
VPS53 is functionally linked, without direction, to [same complex, shared input] ARFRP1, ARL1, COG1, COG2, COG3, COG4, COG5, COG6, COG7, COG8, GCC1, GCC2, GOLGA1, GOLGA4, IGF2R, M6PR, RAB6A, RAB9A, RABEPK, RGP1, RIC1, STX10, STX16, STX6, SYS1, TMF1, VAMP3, VAMP4, VTI1A.
VPS53 is functionally linked, without direction, to [same complex] VPS51, VPS52, VPS54.